# alpha 1,2-mannosyltransferase
KEGG ortholog K10970
Symbol: MNN25
EC: 2.4.1.-

## Pathways
* Other types of O-glycan biosynthesis (map00514)

## Functional classification
* KEGG Orthology (KO) > Brite Hierarchies > Protein families: metabolism > Glycosyltransferases
* Glycosyltransferases > Glycan extension > Yeast mannan chain

## References
* Hall RA et al. The Mnn2 mannosyltransferase family modulates mannoprotein fibril length, immune recognition and virulence of Candida albicans. PLoS Pathog 9:e1003276 (2013) PMID:23633946
